A mathematical model (Homo sapiens)

Compartments: Cell (size 1) GO:0005623

Species
- II_f: initial 1400; BTO:0004383; PR:000007299
- II_l: initial 0; CHEBI:50967; PR:000007299
- mIIa_f: initial 0; BTO:0004383; PR:000007299
- mIIa_l: initial 0; CHEBI:50967; PR:000007299
- V_f: initial 20; BTO:0004383; PR:000007300
- V_l: initial 0; CHEBI:50967; PR:000007300
- Va_f: initial 0; BTO:0004383; PR:000007300
- Va_l: initial 0; CHEBI:50967; PR:000007300
- VII_f: initial 10; BTO:0004383; PR:000007301
- VII_l: initial 0; CHEBI:50967; PR:000007301
- VIIa_f: initial 0.1; BTO:0004383; PR:000007301
- VIIa_l: initial 0; CHEBI:50967; PR:000007301
- VIII_f: initial 0.7; BTO:0004383; PR:000007302
- VIII_l: initial 0; CHEBI:50967; PR:000007302
- VIIIa_f: initial 0; BTO:0004383; PR:000007302
- VIIIa_l: initial 0; CHEBI:50967; PR:000007302
- IX_f: initial 90; BTO:0004383; PR:000007303
- IX_l: initial 0; CHEBI:50967; PR:000007303
- IXa_f: initial 0; BTO:0004383; PR:000007303
- IXa_l: initial 0; CHEBI:50967; PR:000007303
- X_f: initial 170; BTO:0004383; PR:000007294
- X_l: initial 0; CHEBI:50967; PR:000007294
- Xa_f: initial 0; BTO:0004383; PR:000007294
- Xa_l: initial 0; CHEBI:50967; PR:000007294
- APC_f: initial 0; BTO:0004383; PR:000013261
- APC_l: initial 0; CHEBI:50967; PR:000013261
- PS_f: initial 300; BTO:0004383; PR:000013269
- PS_l: initial 0; CHEBI:50967; PR:000013269
- VIIIai_f: initial 0; BTO:0004383; PR:000007302
- VIIIai_l: initial 0; CHEBI:50967; PR:000007302
- Vai_f: initial 0; BTO:0004383; PR:000007300
- Vai_l: initial 0; CHEBI:50967; PR:000007300
- PC_f: initial 60; BTO:0004383; PR:000013261
- PC_l: initial 0; CHEBI:50967; PR:000013261
- TF_l: initial 0.005; CHEBI:50967; PR:000001940
- TF_VIIa_l: initial 0; CHEBI:50967; PR:000001940; PR:000007301
- TF_VII_l: initial 0; CHEBI:50967; PR:000001940; PR:000007301
- TF_VIIa_IX_l: initial 0; CHEBI:50967; PR:000001940; PR:000007301; PR:000007303
- TF_VIIa_IXa_l: initial 0; CHEBI:50967; PR:000001940; PR:000007301; PR:000007303
- TF_VIIa_X_l: initial 0; CHEBI:50967; PR:000001940; PR:000007301; PR:000007294
- TF_VIIa_Xa_l: initial 0; CHEBI:50967; PR:000001940; PR:000007301; PR:000007294
- TF_VII_Xa_l: initial 0; CHEBI:50967; PR:000001940; PR:000007301; PR:000007294
- IXa_VIIIa_l: initial 0; CHEBI:50967; PR:000007303; PR:000007302
- Xa_Va_l: initial 0; CHEBI:50967; PR:000007294; PR:000007300
- IXa_VIIIa_X_l: initial 0; CHEBI:50967; PR:000007303; PR:000007302; PR:000007294
- V_Xa_l: initial 0; CHEBI:50967; PR:000007300; PR:000007294
- VIII_Xa_l: initial 0; CHEBI:50967; PR:000007302; PR:000007294
- IIa_f: initial 0; BTO:0004383; PR:000007299
- V_IIa_l: initial 0; CHEBI:50967; PR:000007300; PR:000007299
- VIII_IIa_l: initial 0; CHEBI:50967; PR:000007302; PR:000007299
- Xa_Va_II_l: initial 0; CHEBI:50967; PR:000007294; PR:000007300; PR:000007299
- Xa_Va_mIIa_l: initial 0; CHEBI:50967; PR:000007294; PR:000007300; PR:000007299
- XI_f: initial 30; BTO:0004383; PR:000007295
- XI_IIa_l: initial 0; CHEBI:50967; PR:000007295; PR:000007299
- XIa_l: initial 0; CHEBI:50967; PR:000007295
- APC_PS_l: initial 0; CHEBI:50967; PR:000013261; PR:000013269
- APC_PS_VIIIa_l: initial 0; CHEBI:50967; PR:000013261; PR:000013269; PR:000007302
- TFPI_f: initial 2.5; BTO:0004383; PR:000016279
- AT_f: initial 3400; BTO:0004383; PR:000003252
- IIa_AT_f: initial 0; BTO:0004383; PR:000007299; PR:000003252
- TFPI_Xa_l: initial 0; CHEBI:50967; PR:000016279; PR:000007294
- TFPI_Xa_TF_VIIa_l: initial 0; CHEBI:50967; PR:000016279; PR:000007294; PR:000001940; PR:000007301
- APC_PS_Va_l: initial 0; CHEBI:50967; PR:000013261; PR:000013269; PR:000007300
- IXa_AT_f: initial 0; BTO:0004383; PR:000007303; PR:000003252
- Xa_AT_f: initial 0; BTO:0004383; PR:000007294; PR:000003252
- VII_Xa_l: initial 0; CHEBI:50967; PR:000007294; PR:000007301
- V_mIIa_l: initial 0; CHEBI:50967; PR:000007300; PR:000007299
- VIII_mIIa_l: initial 0; CHEBI:50967; PR:000007302; PR:000007299
- TM_l: initial 1; CHEBI:50967; PR:000002105
- IIa_TM_l: initial 0; CHEBI:50967; PR:000002105; PR:000007299
- IIa_TM_PC_l: initial 0; CHEBI:50967; PR:000002105; PR:000007299; PR:000013261
- mIIa_AT_l: initial 0; CHEBI:50967; PR:000007299; PR:000003252
- XIa_IX_l: initial 0; CHEBI:50967; PR:000007295; PR:000007303
- LIPID: initial 170000; CHEBI:18059
- alpha2M_l: initial 2600; CHEBI:50967; PR:000024845
- alpha2M_IIa_l: initial 0; CHEBI:50967; PR:000024845; PR:000007299
- alpha2M_Xa_l: initial 0; CHEBI:50967; PR:000007294; PR:000024845
- AT_XIa_l: initial 0; CHEBI:50967; PR:000003252; PR:000007295

Reactions
1. Factor II lipid binding: II_f + 100 LIPID => II_l
   rate = compartment * (konII * II_f * LIPID / nva - koffII * II_l)
   GO:0008289
2. Factor mIIa lipid binding: mIIa_f + 100 LIPID => mIIa_l
   rate = compartment * (konmIIa * mIIa_f * LIPID / nva - koffmIIa * mIIa_l)
   GO:0008289
3. Factor V lipid binding: V_f + 100 LIPID => V_l
   rate = compartment * (konV * V_f * LIPID / nva - koffV * V_l)
   GO:0008289
4. Factor Va lipid binding: Va_f + 100 LIPID => Va_l
   rate = compartment * (konVa * Va_f * LIPID / nva - koffVa * Va_l)
   GO:0008289
5. Factor VII lipid binding: VII_f + 100 LIPID => VII_l
   rate = compartment * (konVII * VII_f * LIPID / nva - koffVII * VII_l)
   GO:0008289
6. Factor VIIa lipid binding: VIIa_f + 100 LIPID => VIIa_l
   rate = compartment * (konVIIa * VIIa_f * LIPID / nva - koffVIIa * VIIa_l)
   GO:0008289
7. Factor VIII lipid binding: VIII_f + 100 LIPID => VIII_l
   rate = compartment * (konVIII * VIII_f * LIPID / nva - koffVIII * VIII_l)
   GO:0008289
8. Factor VIIIa lipid binding: VIIIa_f + 100 LIPID => VIIIa_l
   rate = compartment * (konVIIIa * VIIIa_f * LIPID / nva - koffVIIIa * VIIIa_l)
   GO:0008289
9. Factor IX lipid binding: IX_f + 100 LIPID => IX_l
   rate = compartment * (konIX * IX_f * LIPID / nva - koffIX * IX_l)
   GO:0008289
10. Factor IXa lipid binding: IXa_f + 100 LIPID => IXa_l
   rate = compartment * (konIXa * IXa_f * LIPID / nva - koffIXa * IXa_l)
   GO:0008289
11. Factor X lipid binding: X_f + 100 LIPID => X_l
   rate = compartment * (konX * X_f * LIPID / nva - koffX * X_l)
   GO:0008289
12. Factor Xa lipid binding: Xa_f + 100 LIPID => Xa_l
   rate = konXa * Xa_f * LIPID / nva - koffXa * Xa_l
   GO:0008289
13. APC lipid binding: APC_f + 100 LIPID => APC_l
   rate = compartment * (konAPC * APC_f * LIPID / nva - koffAPC * APC_l)
   GO:0008289
14. PS lipid binding: PS_f + 100 LIPID => PS_l
   rate = compartment * (konPS * PS_f * LIPID / nva - koffPS * PS_l)
   GO:0008289
15. Factor VIIIai lipid binding: VIIIai_f + 100 LIPID => VIIIai_l
   rate = compartment * (konVIIIai * VIIIai_f * LIPID / nva - koffVIIIai * VIIIai_l)
   GO:0008289
16. Factor Vai lipid binding: Vai_f + 100 LIPID => Vai_l
   rate = compartment * (konVai * Vai_f * LIPID / nva - koffVai * Vai_l)
   GO:0008289
17. PC lipid binding: PC_f + 100 LIPID => PC_l
   rate = compartment * (konPC * PC_f * LIPID / nva - koffPC * PC_l)
   GO:0008289
18. TF_VIIa binding: VIIa_l + TF_l => TF_VIIa_l
   rate = compartment * (k1 * TF_l * VIIa_l - k2 * TF_VIIa_l)
19. TF_VII binding: VII_l + TF_l => TF_VII_l
   rate = compartment * (k3 * TF_l * VII_l - k4 * TF_VII_l)
20. IX_TF_VIIa binding: IX_l + TF_VIIa_l => TF_VIIa_IX_l
   rate = compartment * (k5 * TF_VIIa_l * IX_l - k6 * TF_VIIa_IX_l)
21. Factor IX activation: TF_VIIa_IX_l => TF_VIIa_l + IXa_l
   rate = compartment * k7 * TF_VIIa_IX_l
22. X_TF_VIIa complex formation: X_l + TF_VIIa_l => TF_VIIa_X_l
   rate = compartment * (k8 * TF_VIIa_l * X_l - k9 * TF_VIIa_X_l)
23. Factor X activation: TF_VIIa_X_l => TF_VIIa_Xa_l
   rate = compartment * k10 * TF_VIIa_X_l
24. Factor Xa release: TF_VIIa_Xa_l => Xa_l + TF_VIIa_l
   rate = compartment * k75 * TF_VIIa_Xa_l
25. Xa_TF_VII binding: Xa_l + TF_VII_l => TF_VII_Xa_l
   rate = compartment * (k11 * TF_VII_l * Xa_l - k12 * TF_VII_Xa_l)
26. TF_VII activation: TF_VII_Xa_l => Xa_l + TF_VIIa_l
   rate = compartment * k13 * TF_VII_Xa_l
27. VIIIa_IXa binding: VIIIa_l + IXa_l => IXa_VIIIa_l
   rate = compartment * (k14 * IXa_l * VIIIa_l - k15 * IXa_VIIIa_l)
28. Va_Xa binding: Va_l + Xa_l => Xa_Va_l
   rate = compartment * (k16 * Xa_l * Va_l - k17 * Xa_Va_l)
29. X_IXa_VIIIa complex formation: X_l + IXa_VIIIa_l => IXa_VIIIa_X_l
   rate = compartment * (k18 * IXa_VIIIa_l * X_l - k19 * IXa_VIIIa_X_l)
30. Factor X activation: IXa_VIIIa_X_l => Xa_l + IXa_VIIIa_l
   rate = compartment * k20 * IXa_VIIIa_X_l
31. V_Xa binding: Xa_l + V_l => V_Xa_l
   rate = compartment * (k21 * V_l * Xa_l - k22 * V_Xa_l)
32. Factor V activation: V_Xa_l => Xa_l + Va_l
   rate = compartment * k23 * V_Xa_l
33. Xa_VIII binding: Xa_l + VIII_l => VIII_Xa_l
   rate = k24 * VIII_l * Xa_l - k25 * VIII_Xa_l
34. Factor VIII activation: VIII_Xa_l => Xa_l + VIIIa_l
   rate = compartment * k26 * VIII_Xa_l
35. R11: IIa_f + V_l => V_IIa_l
   rate = compartment * (k27 * V_l * IIa_f - k28 * V_IIa_l)
36. R11b: V_IIa_l => IIa_f + Va_l
   rate = compartment * k29 * V_IIa_l
37. R12: IIa_f + VIII_l => VIII_IIa_l
   rate = compartment * (k30 * VIII_l * IIa_f - k31 * VIII_IIa_l)
38. R12b: VIII_IIa_l => IIa_f + VIIIa_l
   rate = compartment * k32 * VIII_IIa_l
39. R13: II_l + Xa_Va_l => Xa_Va_II_l
   rate = compartment * (k33 * Xa_Va_l * II_l - k34 * Xa_Va_II_l)
40. R14: mIIa_l + Xa_Va_l => Xa_Va_mIIa_l
   rate = compartment * (k35 * Xa_Va_l * mIIa_l - k36 * Xa_Va_mIIa_l)
41. R15: Xa_Va_II_l => Xa_Va_mIIa_l
   rate = compartment * k37 * Xa_Va_II_l
42. R15b: Xa_Va_mIIa_l => IIa_f + Xa_Va_l + 100 LIPID
   rate = compartment * k38 * Xa_Va_mIIa_l
43. R16: Xa_l + VII_l => VII_Xa_l
   rate = compartment * (k39 * VII_l * Xa_l - k40 * VII_Xa_l)
44. R16b: VII_Xa_l => Xa_l + VIIa_l
   rate = compartment * k41 * VII_Xa_l
45. R17: IIa_f + XI_f => XI_IIa_l
   rate = compartment * (k42 * XI_f * IIa_f - k43 * XI_IIa_l)
46. R17b: XI_IIa_l => IIa_f + XIa_l
   rate = compartment * k44 * XI_IIa_l
47. R18: VIIIa_l + APC_PS_l => APC_PS_VIIIa_l
   rate = compartment * (k45 * APC_PS_l * VIIIa_l - k46 * APC_PS_VIIIa_l)
48. R18b: APC_PS_VIIIa_l => VIIIai_l + APC_PS_l
   rate = compartment * k47 * APC_PS_VIIIa_l
49. R19: Va_l + APC_PS_l => APC_PS_Va_l
   rate = compartment * (k48 * APC_PS_l * Va_l - k49 * APC_PS_Va_l)
50. R19b: APC_PS_Va_l => Vai_l + APC_PS_l
   rate = compartment * k50 * APC_PS_Va_l
51. R20: Xa_f + TFPI_f => TFPI_Xa_l
   rate = compartment * (k51 * TFPI_f * Xa_f - k52 * TFPI_Xa_l)
52. R21: TF_VIIa_l + TFPI_Xa_l => TFPI_Xa_TF_VIIa_l
   rate = compartment * (k53 * TFPI_Xa_l * TF_VIIa_l - k54 * TFPI_Xa_TF_VIIa_l)
53. R22: AT_f + IXa_f => IXa_AT_f
   rate = compartment * k55 * IXa_f * AT_f
54. R23: AT_f + Xa_f => Xa_AT_f
   rate = compartment * k56 * Xa_f * AT_f
55. R24: AT_f + IIa_f => IIa_AT_f
   rate = compartment * k57 * IIa_f * AT_f
56. R25: mIIa_l + V_l => V_mIIa_l
   rate = compartment * (k58 * V_l * mIIa_l - k59 * V_mIIa_l)
57. R25b: V_mIIa_l => mIIa_l + Va_l
   rate = compartment * k60 * V_mIIa_l
58. R26: mIIa_l + VIII_l => VIII_mIIa_l
   rate = compartment * (k61 * VIII_l * mIIa_l - k62 * VIII_mIIa_l)
59. R26b: VIII_mIIa_l => mIIa_l + VIIIa_l
   rate = compartment * k63 * VIII_mIIa_l
60. R27: TM_l + IIa_f => IIa_TM_l
   rate = compartment * (k64 * IIa_f * TM_l - k65 * IIa_TM_l)
61. R28: PC_l + IIa_TM_l => IIa_TM_PC_l
   rate = compartment * (k66 * IIa_TM_l * PC_l - k67 * IIa_TM_PC_l)
62. R28b: IIa_TM_PC_l => APC_l + IIa_TM_l
   rate = compartment * k68 * IIa_TM_PC_l
63. R29: AT_f + mIIa_f => mIIa_AT_l
   rate = compartment * k69 * mIIa_f * AT_f
64. R30: PS_l + APC_l => APC_PS_l
   rate = compartment * (k70 * APC_l * PS_l - k71 * APC_PS_l)
65. R31: IX_l + XIa_l => XIa_IX_l
   rate = compartment * (k72 * XIa_l * IX_l - k73 * XIa_IX_l)
66. R31b: XIa_IX_l => IXa_l + XIa_l
   rate = compartment * k74 * XIa_IX_l
67. R32: AT_f + XIa_l => AT_XIa_l
   rate = compartment * k76 * AT_f * XIa_l
68. R33: alpha2M_l + IIa_f => alpha2M_IIa_l
   rate = compartment * k77 * alpha2M_l * IIa_f
69. R34: alpha2M_l + Xa_f => alpha2M_Xa_l
   rate = compartment * k78 * alpha2M_l * Xa_f

Parameters
konII = 0.0043; nva = 100; koffII = 1; konmIIa = 0.05; koffmIIa = 0.475; konV = 0.05; koffV = 0.145; konVa = 0.057; koffVa = 0.17; konVII = 0.05; koffVII = 0.66; konVIIa = 0.05
koffVIIa = 0.227; konVIII = 0.05; koffVIII = 0.1; konVIIIa = 0.05; koffVIIIa = 0.335; konIX = 0.05; koffIX = 0.115; konIXa = 0.05; koffIXa = 0.115; konX = 0.01; koffX = 1.9; konXa = 0.029
koffXa = 3.3; konAPC = 0.05; koffAPC = 3.5; konPS = 0.05; koffPS = 0.2; konVIIIai = 0.05; koffVIIIai = 0.335; konVai = 0.057; koffVai = 0.17; konPC = 0.05; koffPC = 11.5; k1 = 0.5
k2 = 0.005; k3 = 0.005; k4 = 0.005; k5 = 0.01; k6 = 2.09; k7 = 0.34; k8 = 0.1; k9 = 32.5; k10 = 1.5; k11 = 0.05; k12 = 44.8; k13 = 15.2
k14 = 0.1; k15 = 0.2; k16 = 1; k17 = 1; k18 = 0.1; k19 = 10.7; k20 = 8.3; k21 = 0.1; k22 = 1; k23 = 0.043; k24 = 0.1; k25 = 2.1
k26 = 0.023; k27 = 0.1; k28 = 6.94; k29 = 0.23; k30 = 0.1; k31 = 13.8; k32 = 0.9; k33 = 0.1; k34 = 100; k35 = 0.1; k36 = 66; k37 = 13
k38 = 15; k39 = 0.05; k40 = 44.8; k41 = 15.2; k42 = 0.1; k43 = 10; k44 = 1.43; k45 = 0.1; k46 = 1.6; k47 = 0.4; k48 = 0.1; k49 = 1.6
k50 = 0.4; k51 = 0.016; k52 = 0.00033; k53 = 0.01; k54 = 0.0011; k55 = 4.9e-07; k56 = 2.3e-06; k57 = 6.83e-06; k58 = 0.1; k59 = 6.94; k60 = 1.035; k61 = 0.1
k62 = 13.8; k63 = 0.9; k64 = 1; k65 = 0.5; k66 = 0.1; k67 = 6.4; k68 = 3.6; k69 = 6.83e-06; k70 = 0.1; k71 = 0.5; k72 = 0.01; k73 = 1.417
k74 = 0.183; k75 = 1; k76 = 2.3e-06; k77 = 2.5e-06; k78 = 1.4e-06

This is Bungay2006_Plasma (BioModels BIOMD0000000332).

Organism: Homo sapiens
Publication: PMID 16838084
Annotated as: GO:0007596

This model is from the article:
Modelling thrombin generation in human ovarian follicular fluid
Bungay Sharene D., Gentry Patricia A., Gentry Rodney D. Bulletin of Mathematical BiologyVolume 68, Issue 8, 12 July 2006, Pages 2283-302 16838084,
Abstract:
A mathematical model is constructed to study thrombin production in human ovarian follicular fluid. The model results show that the amount of thrombin that can be produced in ovarian follicular fluid is much lower than that in blood plasma, failing to reach the level required for fibrin formation, and thereby supporting the hypothesis that in follicular fluid thrombin functions to initiate cellular activities via intracellular signalling receptors. It is also concluded that the absence of the amplification pathway to thrombin production in follicular fluid is a major factor in restricting the amount of thrombin that can be produced. Titration of the initial concentrations of the various reactants in the model lead to predictions for the amount of tissue factor and phospholipid that is required to maintain thrombin production in the follicle, as well as to the conclusion that tissue factor pathway inhibitor has little effect on the time that thrombin generation is sustained. Numerical experiments to determine the effect of factor V, which is at a much reduced level in follicular fluid compared to plasma, and thrombomodulin, illustrate the importance for further experimental work to determine values for several parameters that have yet to be reported in the literature.